Transcription factor: FOXQ1 (forkhead box Q1)
Species: Homo sapiens
Database: TRRUST v2
Content: regulatory links found by sentence-based text mining and checked by hand

Activated targets (5):
- TWIST1 (twist family bHLH transcription factor 1): PMID 23723077
- RSPO2 (R-spondin 2): PMID 20145154
- VEGFA (vascular endothelial growth factor A): PMID 20145154
- BCL11A (BCL11 transcription factor A): PMID 20145154
- WNT3A (Wnt family member 3A): PMID 20145154

Targets, direction not stated (1):
- CDH1 (cadherin 1): PMID 23403865
